Organism: Homo sapiens
Source: UniProt tissue, tissue

Members (6):
GUCA1A, MAK, NRL, RP2, TBCC, TTLL5

Category: Rod